Subunit: JAK3
Organism: Homo sapiens

Complexes listed under this subunit:
1. JAK3 x4 [PDB; PDB:4z16, PDB:6gl9, PDB:6gla, PDB:7apf, PDB:7apg, PDB:6glb, PDB:4qps, PDB:3zc6]